Organism: Rhodospirillum rubrum (strain ATCC 11170 / ATH 1.1.1 / DSM 467 / LMG 4362 / NCIMB 8255 / S1)

Sub-pathway: cob(II)yrinate a,c-diamide from sirohydrochlorin (anaerobic route)
Step 6 of 10: Cobalt-precorrin-5B C(1)-methyltransferase, gene cbiD (Rru_A2996), UniProt Q8GDE1, EC 2.1.1.195
  Co-precorrin-5B + S-adenosyl-L-methionine = Co-precorrin-6A + S-adenosyl-L-homocysteine [RHEA:26285]
  Evidence for the pathway: by sequence model

Pathway: adenosylcobalamin biosynthesis (cofactor biosynthesis) in Rhodospirillum rubrum (strain ATCC 11170 / ATH 1.1.1 / DSM 467 / LMG 4362 / NCIMB 8255 / S1).
